AMP biosynthesis via de novo pathway in Thermococcus onnurineus (strain NA1)

Class: Purine metabolism

Sub-pathway: AMP from IMP
Step 1 of 2: Adenylosuccinate synthetase, gene purA (TON_0911), UniProt B6YWD6, EC 6.3.4.4
  IMP + L-aspartate + GTP = N(6)-(1,2-dicarboxyethyl)-AMP + GDP + phosphate + 2 H(+) [RHEA:15753]
  Cofactors: Mg(2+)
  Location: Cytoplasm
  Evidence for the pathway: by sequence model
